# tubocurarine
Type: natural product, approved drug

Targets:
1. 5-HT3A [Htr3a] (antagonist; pKi 6.6-7.1; mouse; PMID 7790853, 9680250)
2. 5-HT3A [HTR3A] (antagonist; pKi 4.8; human; PMID 11489465, 8818349)
3. 5-HT3AB [HTR3A|HTR3B] (antagonist; pKi 4.5; human; PMID 11489465)
4. KCa2.1 [KCNN1] (channel blocker, antagonist; pIC50 4.1-4.6; human; PMID 8781233, 10683185, 10696100)
5. KCa2.2 [Kcnn2] (channel blocker, antagonist; pIC50 4.8-5.6; rat; PMID 8781233, 10696100, 9287325)
6. KCa2.2 [KCNN2] (channel blocker, antagonist; pIC50 5.7; human; PMID 10713270)
7. KCa2.3 [KCNN3] (channel blocker, antagonist; pIC50 3.7-4.5; human; PMID 11369031, 14978258)
8. ZAC [ZACN] (antagonist; pIC50 5.2; human; PMID 12381728)